MNXR199878: reaction in the MetaNetX namespace

Reaction: antimycin intermediate 3-[AntD polyketide synthase] + H(+) + NADPH = antimycin intermediate 4-[AntD polyketide synthase] + NADP(+)
Mass and charge balanced.
EC numbers: 1.1.1

The same reaction in each source database:
- MetaCyc RXN-23206: antimycin intermediate 4-[AntD polyketide synthase] + NADP+ <= antimycin intermediate 3-[AntD polyketide synthase] + NADPH + H+
